# HIVEP3 (HIVEP zinc finger 3)

Organism: Homo sapiens
Source: CollecTRI
Content: signed transcription factor to target gene interactions collected from curated and text-mined resources

Targets with no sign in the literature, counted as activated by default (6):
- PRKD2 (protein kinase D2): ExTRI; PMID 19797895
- WWP1 (WW domain containing E3 ubiquitin protein ligase 1): ExTRI; PMID 18083927
- IL2 (interleukin 2): GEREDB; PMID 14707112
- RUNX2 (RUNX family transcription factor 2): GEREDB; PMID 16728642, 17966382
- TNF (tumor necrosis factor): GEREDB; PMID 12173742
- IL17A (interleukin 17A): ExTRI; PMID 25062971
